Ssb: innate immunity interactions
Curated in InnateDB. Organism: Mus musculus.

Eed physically associates with Ssb (physical association). coimmunoprecipitation, stem cell, embryo, PMID 24457600